Regulator: USP24
Type: protein
Organism: Homo sapiens
Identifier: Q9UPU5
Protein name: Ubiquitin carboxyl-terminal hydrolase 24

Targets:
USP24 stabilizes BAX by deubiquitination. PMID 27991932
USP24 up-regulates DDB2 by deubiquitination. PMID 23159851
USP24 stabilizes EP300 by deubiquitination. PMID 27991932